ARG7 (SGD:S000004666)
GO-CAM causal activity model. Organism: Saccharomyces cerevisiae S288C.

Annotated activities:
- ARG7 has L-glutamate N-acetyltransferase activity, acting on acetyl-CoA as donor; primary input acetyl-L-ornithine [PMID 9428669]
- ARG7 acts in L-ornithine biosynthetic process [PMID 9428669]
Other statements:
- ARG7 (located in mitochondrial matrix) [PMID 205532]
- ARG7 (located in mitochondrion) [PMID 24769239]